SynGO synapse annotation of Mapk9
Organism: Mus musculus
Type: Gene Ontology causal activity model
Rationale: Fig 2: LTP is depressed in CA1 and CA3 regions of 1-month-old Jnk2-/- mice Fig 4: reduced slope of the presynaptic volley-fEPSP curve in Jnk2-/- mice, Decreased PTP Fig 5: Increased Synaptic fatigue during HFS (100Hz, 40 pulses) in the presence of 100um D-APV leads the authors to conclude that there are differences in the depletion process of the docked vesicles.. Experimental description: M&M: Jnk2 -/- mice and control wild-type mice used in this study have been described previously (Sabapathy et al. 1999a). All mice were of the C57B6/129 genetic background.

Annotated activities:
1. activity of Mapk9 [PMID 15816869]
   part of: modulation of chemical synaptic transmission (occurs in Schaffer collateral - CA1 synapse) [PMID 15816869]

Gene products: Mapk9